Caption: Schematic representation of the activated neuronal populations—identified with c-Fos—in the barrel cortex following whisker stimulation and how the different neuronal populations contribute to the evoked CBF response. Sensory thalamocortical glutamatergic afferents recruit pyramidal cells, including those that contain COX-2. These activated cells can then affect CBF either directly by the release of COX-2-derived dilatory prostaglandins (PGs) or indirectly by astrocytic release of EETs following activation of the P450 epoxygenase pathway, likely via mGluRs. Parallel activation of GABA interneurons that colocalize VIP and/or ChAT would modulate pyramidal cell excitation, in part, by silencing (−) PV and calbindin GABA interneurons, which would disinhibit pyramidal cells and enhance cortical activity (large gray arrow). GABA interneurons could also activate the EET pathway in astrocytes through GABA-A-mediated increase in calcium transients. The × on PV interneurons reflects the blockade of their inhibitory drive on pyramidal cells exerted by the recruited VIP/ChAT interneurons, which results in disinhibition of pyramidal cells.
Paper: Pyramidal Neurons Are “Neurogenic Hubs” in the Neurovascular Coupling Response to Whisker Stimulation. Clotilde Lecrux, et al. J Neurosci. 2011 Jul 6;31(27):9836-9847. PMC6703330, F8
Pathway figure: The activated neuronal populations—identified with c-Fos—in the barrel cortex following whisker stimulation and how the different neuronal populations contribute to the evoked CBF response
